UDPglucose:trans-2-hydroxycinnamate O-beta-D-glucosyltransferase
KEGG reaction R03710

Equation
UDP-glucose + trans-2-Hydroxycinnamate <=> UDP + trans-beta-D-Glucosyl-2-hydroxycinnamate

Compounds
  UDP (C00015, C9H14N2O12P2)
  UDP-glucose (C00029, C15H24N2O17P2)
  trans-2-Hydroxycinnamate (C01772, C9H8O3)
  trans-beta-D-Glucosyl-2-hydroxycinnamate (C05158, C15H18O8)

Substrate-product pairs
  UDP / UDP-glucose (RC00005)
  trans-2-Hydroxycinnamate / trans-beta-D-Glucosyl-2-hydroxycinnamate (RC00171)

Pathways
  Biosynthesis of various plant secondary metabolites (map00999)
  Biosynthesis of secondary metabolites (map01110)

Enzymes
  2-coumarate O-beta-glucosyltransferase (EC 2.4.1.114)

Cross-references
  RHEA: 10239
